# sn-Caldito-1-phosphoethanolamine
KEGG compound C13897

[Properties]
- Formula: C94H190NO15P
- Exact mass: 1604.3873
- Mol weight: 1605.4859

[Classification]
- Lipids > GP  Glycerophospholipids > GP19 Glycerol-nonitol tetraether phospholipids

[Cross-references]
- PubChem: 854142
- ChEBI: 35099
- LIPIDMAPS: LMGP19000001
- 3DMET: B05677
- NIKKAJI: J2.787.090B
